Regulated entity: EIF2B4
Type: protein
Organism: Homo sapiens
Identifier: Q9UI10
Protein name: Translation initiation factor eIF2B subunit delta

Curated causal relations that act on it:
- GSK3B (Glycogen synthase kinase-3 beta) down-regulates EIF2B4 by binding.
  Evidence (PMID 21798082; Homo sapiens): Akt also promotes protein synthesis by phosphorylating and inactivating gsk3b, thus releasing the gsk3b-dependent inhibition of the eukariotic translation initiation factor 2b (eif2b).